MNXR117880: reaction in the MetaNetX namespace

Reaction: 3 acetyl-CoA + 2-methylpropanoyl-CoA + a reduced two electron carrier = 3 CoA + Delta2,5-3,4,4-trimethylpimeloyl-CoA + Acceptor + H2O
Not balanced or not checked.

The same reaction in each source database:
- MetaCyc RXN-13045: Delta2,5-3,4,4-trimethylpimeloyl-CoA + 3 coenzyme A + H2O + H+ + an oxidized electron carrier => isobutanoyl-CoA + 3 acetyl-CoA + a reduced two electron carrier
- ModelSEED rxn46544: H2O + 3 CoA + H+ + Acceptor + delta2,5-3,4,4-trimethylpimelyl-CoA = 3 Acetyl-CoA + Isobutyryl-CoA + Donor-H2
